IMP biosynthesis via de novo pathway in Bifidobacterium longum (strain DJO10A)

Class: Purine metabolism

Sub-pathway: 5-amino-1-(5-phospho-D-ribosyl)imidazole from N(2)-formyl-N(1)-(5-phospho-D-ribosyl)glycinamide
Step 2 of 2: Phosphoribosylformylglycinamidine cyclo-ligase, gene purM (BLD_0879), UniProt B3DT56, EC 6.3.3.1
  2-formamido-N(1)-(5-O-phospho-beta-D-ribosyl)acetamidine + ATP = 5-amino-1-(5-phospho-beta-D-ribosyl)imidazole + ADP + phosphate + H(+) [RHEA:23032]
  Location: Cytoplasm
  Evidence for the pathway: by sequence model

Sub-pathway: 5-amino-1-(5-phospho-D-ribosyl)imidazole-4-carboxamide from 5-amino-1-(5-phospho-D-ribosyl)imidazole-4-carboxylate
Step 1 of 2: Phosphoribosylaminoimidazole-succinocarboxamide synthase, gene purC (BLD_0860), UniProt B3DT37, EC 6.3.2.6
  5-amino-1-(5-phospho-D-ribosyl)imidazole-4-carboxylate + L-aspartate + ATP = (2S)-2-[5-amino-1-(5-phospho-beta-D-ribosyl)imidazole-4-carboxamido]succinate + ADP + phosphate + 2 H(+) [RHEA:22628]
  Evidence for the pathway: by sequence model

Sub-pathway: 5-formamido-1-(5-phospho-D-ribosyl)imidazole-4-carboxamide from 5-amino-1-(5-phospho-D-ribosyl)imidazole-4-carboxamide (10-formyl THF route)
Step 1 of 1: Bifunctional purine biosynthesis protein PurH, gene purH (BLD_0459), UniProt B3DRY6, EC 2.1.2.3, 3.5.4.10
  (6R)-10-formyltetrahydrofolate + 5-amino-1-(5-phospho-beta-D-ribosyl)imidazole-4-carboxamide = 5-formamido-1-(5-phospho-D-ribosyl)imidazole-4-carboxamide + (6S)-5,6,7,8-tetrahydrofolate [RHEA:22192]
  IMP + H2O = 5-formamido-1-(5-phospho-D-ribosyl)imidazole-4-carboxamide [RHEA:18445]
  Evidence for the pathway: by sequence model

Sub-pathway: IMP from 5-formamido-1-(5-phospho-D-ribosyl)imidazole-4-carboxamide
Step 1 of 1: Bifunctional purine biosynthesis protein PurH, gene purH (BLD_0459), UniProt B3DRY6, EC 2.1.2.3, 3.5.4.10
  (6R)-10-formyltetrahydrofolate + 5-amino-1-(5-phospho-beta-D-ribosyl)imidazole-4-carboxamide = 5-formamido-1-(5-phospho-D-ribosyl)imidazole-4-carboxamide + (6S)-5,6,7,8-tetrahydrofolate [RHEA:22192]
  IMP + H2O = 5-formamido-1-(5-phospho-D-ribosyl)imidazole-4-carboxamide [RHEA:18445]
  Evidence for the pathway: by sequence model
